FIGLA (Homo sapiens): relations recorded in Comparative Toxicogenomics Database
Pathway Commons computed the links between genes from records about chemicals. Many just mean that two genes share a chemical or a treatment in the cited papers.

FIGLA is affected by CGP 52608 [PMID 28238834]; aflatoxin B1 [PMID 27153756]; benzo[a]pyrene [PMID 27901495]; bisphenol A [PMID 33391824].
FIGLA is in a complex with RORA.